Regulon: GlxR regulon
Organism: Corynebacterium amycolatum SK46
Source: RegPrecise 3
Regulator type: Transcription factor
Regulation mode: repressor (activator)
Size: 61 genes in 38 operons
Method: comparative genomics reconstruction; positions are relative to the first gene's start codon
Biological process: Energy metabolism; Carbohydrate metabolism
Effector: Cyclic 3',5'-AMP
Regulator family: CRP
Regulator locus tag: CORAM0001_1594
Regulog: GlxR - Corynebacteriaceae

Regulated operons:
Operon whiB4
  Sites: AGTGACGCAAATCACC at -204 (score 4.5); TGTGACCCAATCGACA at -114 (score 3.5); TGTGAATAGACTTACA at -86 (score 3.7)
  whiB4 (CORAM0001_1589): Predicted transcriptional regulator, WhiB family
Operon birA-cg0815
  Site: TGTGATGATTCTCACG at -79 (score 4)
  birA (CORAM0001_2206): Biotin-protein ligase (EC 6.3.4.15)
  cg0815 (CORAM0001_2205): Putative membrane protein
Operon glxR
  Site: AGTGGTGCTTATCACA at -252 (score 4.2)
  glxR (CORAM0001_1594): Carbohydrate and energy metabolism global transcriptional regulator GlxR, Crp family
Operon aceA
  Sites: TGTTATCCGGGTTACA at -268 (score 3.6); TGTGAGACATGGCACG at -199 (score 3.7)
  aceA (CORAM0001_0079): Isocitrate lyase (EC 4.1.3.1) / Methylisocitrate lyase (EC 4.1.3.30)
Operon fadD5
  Site: AGTAAGACAAATCACT at -129 (score 3.6)
  fadD5 (CORAM0001_1546): Long-chain-fatty-acid--CoA ligase (EC 6.2.1.3)
Operon acnR-gat-gat
  Site: AGTGAAATATGCCCCT at -46 (score 3.1)
  acnR (CORAM0001_0959): Aconitase gene transcriptional regulator AcnR, TetR family
  gat (CORAM0001_0958): Glutamine amidotransferase (EC 6.3.5.2)
  gat (CORAM0001_0957): Glutamine amidotransferase (EC 6.3.5.2)
Operon cg0952-mctC
  Sites: TGTGTTCCAGGTAACT at -121 (score 3.9); TGTGGTGCATGGCACA at -82 (score 4.2)
  cg0952 (CORAM0001_1954): Putative membrane protein
  mctC (CORAM0001_1955): Monocarboxylic acid transporter
Operon serC
  Site: AGTGGATTAGAACACA at -495 (score 4.1)
  serC (CORAM0001_1616): Phosphoserine aminotransferase (EC 2.6.1.52)
Operon rpf2-ksgA
  Site: TGTATTTCCCGTCACT at -121 (score 3.4)
  rpf2 (CORAM0001_2172): Cell wall-binding protein
  ksgA (CORAM0001_2171): Dimethyladenosine transferase (EC 2.1.1.-)
Operon cg1143-CORAM0001_0542
  Site: GGTGATGACCGCCACA at -43 (score 3.9)
  cg1143 (CORAM0001_0543): Predicted transcriptional regulator, GntR family
  CORAM0001_0542: Hypothetical protein
Operon cg1142-cg1141
  Site: TGTGGCGGTCATCACC at -121 (score 3.9)
  cg1142 (CORAM0001_0544): Conserved hypothetical protein
  cg1141 (CORAM0001_0545): Conserved hypothetical protein
Operon fum
  Site: TGTGACAACAGTCGCT at -57 (score 3.4)
  fum (CORAM0001_0460): Fumarate hydratase class II (EC 4.2.1.2)
Operon echA3
  Site: AGTTATCTGTGTCACA at -25 (score 4.1)
  echA3 (CORAM0001_0396): 3-hydroxyisobutyryl-CoA hydrolase (EC 3.1.2.4)
Operon pbp1B
  Site: GGTGATTTGCGTCACT at -181 (score 4.5)
  pbp1B (CORAM0001_1588): Multimodular transpeptidase-transglycosylase (EC 2.4.1.129)
Operon cspB
  Site: AGTGCCCCCAGTCACA at -40 (score 3.9)
  cspB (CORAM0001_1608): Cold-shock DNA-binding domain protein
Operon fadA2-fabG2-fas
  Site: AGTAATTCACGTCACA at -44 (score 4.2)
  fadA2 (CORAM0001_1412): 3-ketoacyl-CoA thiolase (EC 2.3.1.16) / Acetyl-CoA acetyltransferase (EC 2.3.1.9)
  fabG2 (CORAM0001_1413): 3-oxoacyl-[acyl-carrier protein] reductase (EC 1.1.1.100)
  fas (CORAM0001_1414): Acyl dehydratase
Operon mptB-CORAM0001_0942-CORAM0001_0941-ctaA
  Sites: TGCGATAAAAGTCGCA at -284 (score 3.4); GGTGTATTAGACAACA at -96 (score 3.4)
  mptB (CORAM0001_0943): Putative membrane protein
  CORAM0001_0942: ABC-type multidrug transport system, ATPase component
  CORAM0001_0941: ABC drug efflux pump, inner membrane subunit, DrrB family
  ctaA (CORAM0001_0940): Cytochrome oxidase assembly protein
Operon gluA-gluB-gluC-gluD
  Site: TGTGTCGTGAGTCACC at -29 (score 4.3)
  gluA (CORAM0001_1423): Glutamate ABC transporter, ATP-binding protein
  gluB (CORAM0001_1424): Glutamate ABC transporter, substrate-binding protein
  gluC (CORAM0001_1425): Glutamate ABC transporter, permease protein 1
  gluD (CORAM0001_1426): Glutamate ABC transporter, permease protein 2
Operon gdh
  Site: AGTGTAACCGGTCACA at -234 (score 3.7)
  gdh (CORAM0001_1037): NADP-specific glutamate dehydrogenase (EC 1.4.1.4)
Operon cg1840-cg1839
  Site: TGTGATCTGCCACTCC at -123 (score 3.8)
  cg1840 (CORAM0001_2135): Conserved hypothetical protein
  cg1839 (CORAM0001_2136): ATPase, AAA family
Operon cg3220
  Site: TGTGGATAGCTTCATA at -125 (score 3.5)
  cg3220 (CORAM0001_2075): conserved membrane-spanning protein
Operon rpf1
  Site: CGTGAGCTTTATCACA at -331 (score 4.3)
  rpf1 (CORAM0001_1607): Resuscitation-promoting factor Rpf1
Operon fadE3-fadE4
  Site: TGTGACAACGGTCACG at -70 (score 4)
  fadE3 (CORAM0001_1295): Butyryl-CoA dehydrogenase (EC 1.3.99.2)
  fadE4 (CORAM0001_1294): Probable acyl-CoA dehydrogenase (EC 1.3.99.3)
Operon aldA
  Site: TGTGGCACGAGTCACA at -69 (score 4.5)
  aldA (CORAM0001_1521): Aldehyde dehydrogenase (EC 1.2.1.3)
Operon glcB
  Site: AGTGCGCCGAATCACA at -107 (score 4.1)
  glcB (CORAM0001_0080): Malate synthase G (EC 2.3.3.9)
Operon metE
  Site: TGCGATATACTTCACA at -298 (score 4.2)
  metE (CORAM0001_1322): 5-methyltetrahydropteroyltriglutamate--homocysteine methyltransferase (EC 2.1.1.14)
Operon fadH
  Site: TCTGACCAGCCTCACT at 3 (score 3.4)
  fadH (CORAM0001_1826): 2,4-dienoyl-CoA reductase [NADPH] (EC 1.3.1.34)
Operon fadA1-fadB1
  Site: AGTGACGCACGACACT at -44 (score 4.2)
  fadA1 (CORAM0001_1995): 3-ketoacyl-CoA thiolase (EC 2.3.1.16) / Acetyl-CoA acetyltransferase (EC 2.3.1.9)
  fadB1 (CORAM0001_1996): Enoyl-CoA hydratase [isoleucine degradation] (EC 4.2.1.17) / 3-hydroxyacyl-CoA dehydrogenase (EC 1.1.1.35) / 3-hydroxybutyryl-CoA epimerase (EC 5.1.2.3)
Operon icd
  Site: CGTGACTTGTCTCACA at -123 (score 4.4)
  icd (CORAM0001_0292): Isocitrate dehydrogenase [NADP] (EC 1.1.1.42); Monomeric isocitrate dehydrogenase [NADP] (EC 1.1.1.42)
Operon sdhC-sdhA-sdhB-cg0448
  Site: TGTGAAAATCCCCACC at -82 (score 3.5)
  sdhC (CORAM0001_0083): Succinate dehydrogenase, cytochrome b subunit (EC 1.3.99.1)
  sdhA (CORAM0001_0084): Succinate dehydrogenase, flavoprotein subunit (EC 1.3.99.1)
  sdhB (CORAM0001_0085): Succinate dehydrogenase, iron-sulfur cluster subunit (EC 1.3.99.1)
  cg0448 (CORAM0001_0086): Conserved hypothetical protein
Operon leuB
  Sites: TGTGATATCGACCATA at -470 (score 3.9); TGAGAAGGGTATCTCA at -20 (score 3.5)
  leuB (CORAM0001_0706): 3-isopropylmalate dehydrogenase (EC 1.1.1.85)
Operon pta-ackA
  Sites: TGTAAGGTGACTCACA at -170 (score 4.1); AATGATTTGGGACTCA at -141 (score 3.5)
  pta (CORAM0001_1353): Phosphate acetyltransferase (EC 2.3.1.8)
  ackA (CORAM0001_1352): Acetate kinase (EC 2.7.2.1)
Operon accD1
  Site: CGTGAGAATCATCACA at -63 (score 4)
  accD1 (CORAM0001_2207): Propionyl-CoA carboxylase beta chain (EC 6.4.1.3)
Operon gabD2
  Site: TATGACTGATTTCACG at -1 (score 3.4)
  gabD2 (CORAM0001_0315): Succinate-semialdehyde dehydrogenase [NADP+] (EC 1.2.1.16)
Operon fadE6
  Site: AGTGTCTCTCATCACA at -155 (score 4.3)
  fadE6 (CORAM0001_0453): Butyryl-CoA dehydrogenase (EC 1.3.99.2)
Operon dnaB
  Site: GGTGCTGTGGATAACT at -222 (score 3.4)
  dnaB (CORAM0001_2242): Replicative DNA helicase (EC 3.6.1.-)
Operon fas-IA-acpS
  Site: TGTGATGTTCATCACC at -346 (score 4.7)
  fas-IA (CORAM0001_1183): [Acyl-carrier-protein] acetyl transferase of FASI (EC 2.3.1.38) / Enoyl-[acyl-carrier-protein] reductase of FASI (EC 1.3.1.9) / 3-hydroxypalmitoyl-[acyl-carrier-protein] dehydratase of FASI (EC 4.2.1.61)
  acpS (CORAM0001_1182): Holo-[acyl-carrier protein] synthase (EC 2.7.8.7)
Operon tpiA
  Site: AGTGAATTCCACCACT at -1 (score 3.8)
  tpiA (CORAM0001_0928): Triosephosphate isomerase (EC 5.3.1.1)
